An enzyme

Reaction
lauroyl-CoA + H2O + oxaloacetate = (2S,3S)-2-hydroxytridecane-1,2,3-tricarboxylate + CoA

Reactions in KEGG
(2S,3S)-2-Hydroxytridecane-1,2,3-tricarboxylate + CoA <=> Lauroyl-CoA + H2O + Oxaloacetate (R03735)

Substrates
lauroyl-CoA; H2O; oxaloacetate

Products
(2S,3S)-2-hydroxytridecane-1,2,3-tricarboxylate; CoA

This enzyme is decylcitrate synthase.
EC 2.3.3.2
Class: Transferases > Acyltransferases > Acyl groups converted into alkyl groups on transfer
Systematic name: dodecanoyl-CoA:oxaloacetate C-dodecanoyltransferase (thioester-hydrolysing, 1-carboxyundecyl-forming)
Also called: 2-decylcitrate synthase; (2S,3S)-2-hydroxytridecane-1,2,3-tricarboxylate oxaloacetate-lyase (CoA-acylating)

History
EC 2.3.3.2 created 1972 as EC 4.1.3.23, transferred 2002 to EC 2.3.3.2

References
Mahlen A and Gatenbeck S. A metabolic variation in Penicillium spiculisporum Lehman. II. Purification and some properties of the enzyme synthesizing (--)-decylcitric acid. Acta Chem Scand 22:2617-23 (1968) PMID:5719165
Mahlen A. Properties of 2-decylcitrate synthase from Penicillium spiculisporum Lehman. Eur J Biochem 22:104-14 (1971) PMID:5099208
